EC 3.2.1.223: arabinogalactan exo alpha-(1,3)-beta-L-arabinopyranosyl-(1->3)-L-arabinofuranosidase (non-reducing end)

Reaction catalysed:
- Hydrolysis of beta-L-Arap-(1->3)-L-Araf disaccharides from non-reducing terminals in branches of type II arabinogalactan attached to proteins
Other names: 3-O-beta-L-arabinopyranosyl-alpha-L-arabinofuranosidase
Comments:
- The enzyme, characterized from the bacterium Bifidobacterium pseudocatenulatum, specifically hydrolyzes beta-L-Arap-(1->3)-L-Araf disaccharides from the non-reducing terminal of arabinogalactan using an exo mode of action. It is active with arabinogalactan-proteins (AGPs) containing type II arabinogalactans such as gum arabic AGP and larch AGP.
- The enzyme can also hydrolyze alpha-D-Galp-(1->3)-L-Araf disaccharides (cf. EC 3.2.1.215) with a much lower activity.
Class: Hydrolases (EC 3.-.-.-) > Glycosylases (EC 3.2.-.-) > Glycosidases, i.e. enzymes hydrolyzing O- and S-glycosyl compounds (EC 3.2.1.-)

Swiss-Prot proteins (1 in 1 organisms):
- Bifidobacterium pseudocatenulatum: DN0207_06030 (P0DXG1)
